Hydrogenase 3 maturation protease (hycI, b2717, UniProt P0AEV9)

Organism: Escherichia coli K-12 MG1655
EC: 3.4.23.51
General function: cellular protein modification process
Specific function: Protease involved in the C-terminal processing of HycE, the large subunit of hydrogenase 3.

Gene Ontology:
Function: aspartic-type endopeptidase activity; cellular protein modification process; endopeptidase activity; enzyme activator activity; metal ion binding